Tricarboxylic acid cycle in Bacillus anthracis (strain CDC 684 / NRRL 3495)

Class: Carbohydrate metabolism

Sub-pathway: oxaloacetate from (S)-malate (quinone route)
Step 1 of 1: Probable malate:quinone oxidoreductase, gene mqo (BAMEG_1631), UniProt C3LEY8, EC 1.1.5.4
  (S)-malate + a quinone = a quinol + oxaloacetate [RHEA:46012]
  Cofactors: FAD
  Evidence for the pathway: by sequence model

Sub-pathway: succinate from succinyl-CoA (ligase route)
Step 1 of 1: Succinate--CoA ligase [ADP-forming] subunit beta, gene sucC (BAMEG_0658), UniProt C3L791, EC 6.2.1.5
  succinyl-CoA + ADP + phosphate => succinate + ATP + CoA [RHEA:17661]
  succinyl-CoA + GDP + phosphate => GTP + succinate + CoA [RHEA:22120]
  Cofactors: Mg(2+)
  Function: Succinyl-CoA synthetase functions in the citric acid cycle (TCA), coupling the hydrolysis of succinyl-CoA to the synthesis of either ATP or GTP and thus represents the only step of substrate-level phosphorylation in the TCA. The beta subunit provides nucleotide specificity of the enzyme and binds the substrate succinate, while the binding sites for coenzyme A and phosphate are found in the alpha subunit.
  Evidence for the pathway: by sequence model
